GZMA (Homo sapiens): relations recorded in Comparative Toxicogenomics Database

GZMA is affected by 2,3,7,8-tetrachlorodibenzodioxine [PMID 11007951, 16960034]; acetylsalicylic acid [PMID 20457246]; benzo[a]pyrene [PMID 27901495]; bisphenol A [PMID 28505145, 31601247]; bortezomib [PMID 20977926]; capsaicin [PMID 21310942]; dichlorvos [PMID 16002202]; diuron [PMID 35967413]; genistein [PMID 15256057]; lipopolysaccharide [PMID 18192897]; methotrexate [PMID 17400583]; nickel atom [PMID 25583101]; paracetamol [PMID 17093179]; ziram [PMID 22038140].